Everolimus
Mus musculus, Comparative Toxicogenomics Database, MeSH D000068338

Everolimus results in decreased activity of protein:
- Nr1i3 (PMID 30203046)

Interactions in context:
- ABCB1A protein affects the stability of Everolimus (PMID 24727322)
- bis(4-nitrophenyl)phosphate inhibits the reaction [ABCB1A protein affects the stability of Everolimus] (PMID 24727322)
- Everolimus inhibits the reaction [ABCB1A protein affects the metabolism of Irinotecan] (PMID 24727322)
- ABCB1B protein affects the stability of Everolimus (PMID 24727322)
- bis(4-nitrophenyl)phosphate inhibits the reaction [ABCB1B protein affects the stability of Everolimus] (PMID 24727322)
- Everolimus inhibits the reaction [ABCB1B protein affects the metabolism of Irinotecan] (PMID 24727322)
- ABCG2 protein affects the stability of Everolimus (PMID 24727322)
- bis(4-nitrophenyl)phosphate inhibits the reaction [ABCG2 protein affects the stability of Everolimus] (PMID 24727322)
- Everolimus inhibits the reaction [ABCG2 protein affects the metabolism of Irinotecan] (PMID 24727322)

Effects on cell and tissue processes:
- Everolimus inhibits the reaction [Palmitic Acid results in increased triglyceride biosynthetic process], in Hepatocytes, Cell Line (PMID 30208301)
